Operon: ychJ-purU
Species: Escherichia coli K-12 MG1655
Database: RegulonDB 14.5
Location: 1287782-1289132, reverse strand
Promoter sequences: the transcription start is the capital letter

Genes in order:
1. ychJ (b1233): NTF2-like domain-containing protein YchJ
2. purU (b1232): formyltetrahydrofolate deformylase

Transcription units:
- purU, from promoter purUp (sigma70), start -130 from purU, sequence ggtgcaataattgaacgttcgcgatttttgaaagaaaacggtcaatggtactatattgacGgtacacgtccgcagtttggt; repressed by GcvB. Weak evidence, PMID 23824318.
- ychJ. Weak evidence.
- ychJ, purU, from promoter ychJp, start -45 from ychJ, sequence gcaagattcccctggaatgcaatcgtagccacatcgctactgctcggttaacatagtgctActcaggcggttaatacgccg. Weak evidence, PMID 8226647.
